Organism: Homo sapiens

Components:
MAX (Protein max, UniProt P61244)
MXD4 (Max dimerization protein 4, UniProt Q14582)

Evidence: biological system reconstruction evidence based on paralogy evidence used in manual assertion (ECO:0005546)
References: PMID 24384812, PMID 35203395

Complex: MXD4-MAX transcriptional repressor complex
Complex Portal accession: CPX-7601
Also called: MAD4-MAX transcriptional repressor complex

Transcriptional repressor which recognizes an E box hexanucleotide DNA consensus sequence 5'-CACGTG-3' located within gene promoters. Antagonises transcriptional activation by MYC family members by competing for available MAX to form heterodimers, competiing with other heterodimers for E-box-binding sites, and also potentially directly repressing bound genes. MXD family members contain a short conserved amino acid sequence, which directly interacts with the SIN3A (CPX-3321.CPX-3323) or SIN3B (CPX-3322) histone deacetylase co-repressor complexes which mediate gene silencing.

Properties: The C-terminal basic-helix-loop-helix-leucine zipper domain (bHLHZ region) is important for DNA binding with each component of the complex interacting with half of the recognition site. The C-termini of the leucine zipper regions are responsible for heterodimerization.

Gene Ontology: nucleus (GO:0005634); Mad-Max complex (GO:0070443); negative regulation of transcription by RNA polymerase II (GO:0000122); RNA polymerase II cis-regulatory region sequence-specific DNA binding (GO:0000978); DNA-binding transcription repressor activity, RNA polymerase II-specific (GO:0001227)